Causal activity model. Organism: Saccharomyces cerevisiae S288C.

1. 4-aminobutyrate:2-oxoglutarate transaminase activity, enabled by UGA1 [GO_REF:0000123]
   2-oxoglutarate(2-) + gamma-aminobutyric acid zwitterion => L-glutamate(1-) + 4-oxobutanoate [GO_REF:0000123]
   occurs in: cytosol [GO_REF:0000123]
   part of: GABA shunt [GO_REF:0000123]
   provides input for step 2 (UGA2 succinate-semialdehyde dehydrogenase [NAD(P)+] activity) [GO_REF:0000123]

2. succinate-semialdehyde dehydrogenase [NAD(P)+] activity, enabled by UGA2 [GO_REF:0000123]
   NAD(P)(+) + water + 4-oxobutanoate => NAD(P)H + hydron + succinate(2-) [GO_REF:0000123]
   occurs in: cytosol [GO_REF:0000123]
   part of: GABA shunt [GO_REF:0000123]

Gene products: UGA1, UGA2

Model: 4-aminobutyrate degradation